MNXR149740: hepoxilin B3 hydrolase

Reaction: (10R)-hydroxy-(11S,12S)-epoxy-(5Z,8Z,14Z)-eicosatrienoate + H(+) + H2O = (5Z,8Z,14Z)-(11R,12R)-10,11,12-Trihydroxyicosa-5,8,14-trienoic acid
Mass and charge balanced.
Compounds:
- (10R)-hydroxy-(11S,12S)-epoxy-(5Z,8Z,14Z)-eicosatrienoate (MNXM1364171; chebi:75234), C20H31O4, charge -1, SMILES CCCCC/C=C\C[C@@H]1O[C@H]1[C@H](O)/C=C\C/C=C\CCCC(=O)[O-]
- H(+) (MNXM1; mnx:PROTON), H, charge 1, SMILES [H+]
- H2O (WATER; mnx:WATER), H2O, charge 0, SMILES [H]O[H]
- (5Z,8Z,14Z)-(11R,12R)-10,11,12-Trihydroxyicosa-5,8,14-trienoic acid (MNXM728022; chebi:182157), C20H34O5, charge 0, SMILES CCCCC/C=C\C[C@@H](O)[C@@H](O)C(O)/C=C\C/C=C\CCCC(=O)O
EC numbers: 3.3.2.-

The same reaction in each source database:
- KEGG R07037 (hepoxilin B3 hydrolase): Hepoxilin B3 + H2O <=> Trioxilin B3
